# PGAM5
Organism: Homo sapiens

Complexes listed under this subunit:
PGAM5 x2 [PDB; PDB:3o0t, PDB:6cnl, PDB:6cni, PDB:3mxo, PDB:5muf]
HT_DM_Cluster454: DMRTA1, PGAM5, DMRTA2 [Compleat; PMID 22036573]
PGAM5-KEAP1-NRF2 complex: KEAP1, NFE2L2, PGAM5 [CORUM, Compleat; PMID 18387606]